Lipoprotein biosynthesis (diacylglyceryl transfer) in Salmonella agona (strain SL483)

Class: Protein modification

Member: Phosphatidylglycerol--prolipoprotein diacylglyceryl transferase, gene lgt (SeAg_B3149), UniProt B5F4U6, EC 2.5.1.145
  L-cysteinyl-[prolipoprotein] + a 1,2-diacyl-sn-glycero-3-phospho-(1'-sn-glycerol) = an S-1,2-diacyl-sn-glyceryl-L-cysteinyl-[prolipoprotein] + sn-glycerol 1-phosphate + H(+) [RHEA:56712]
  Location: Cell inner membrane; Multi-pass membrane protein
  Evidence for the pathway: by sequence model
